Organism: Homo sapiens
Source: UniProt family, family

Members (9):
1. SSX1, SSX2, SSX3, SSX4, SSX5, SSX6P, SSX7, SSX8P, SSX9P

Category: SSX